Reaction: 3-oxopentanoyl-CoA (MNXM1101900) + CoA (MNXM727276) = acetyl-CoA (MNXM1104266) + propanoyl-CoA (MNXM1364266)
Mass and charge balanced.
Compounds:
- 3-oxopentanoyl-CoA (MNXM1101900; metacycM:CPD-13534), C26H38N7O18P3S, charge -4, SMILES CCC(=O)CC(=O)SCCNC(=O)CCNC(=O)[C@H](O)C(C)(C)COP(=O)([O-])OP(=O)([O-])OC[C@H]1O[C@@H](N2C=NC3=C2N=CN=C3N)[C@H](O)[C@@H]1OP(=O)([O-])[O-]
- CoA (MNXM727276; chebi:57287), C21H32N7O16P3S, charge -4, SMILES CC(C)(COP(=O)([O-])OP(=O)([O-])OC[C@H]1O[C@@H](N2C=NC3=C2N=CN=C3N)[C@H](O)[C@@H]1OP(=O)([O-])[O-])[C@@H](O)C(=O)NCCC(=O)NCCS
- acetyl-CoA (MNXM1104266; chebi:57288), C23H34N7O17P3S, charge -4, SMILES CC(=O)SCCNC(=O)CCNC(=O)[C@H](O)C(C)(C)COP(=O)([O-])OP(=O)([O-])OC[C@H]1O[C@@H](N2C=NC3=C2N=CN=C3N)[C@H](O)[C@@H]1OP(=O)([O-])[O-]
- propanoyl-CoA (MNXM1364266; chebi:57392), C24H36N7O17P3S, charge -4, SMILES CCC(=O)SCCNC(=O)CCNC(=O)[C@H](O)C(C)(C)COP(=O)([O-])OP(=O)([O-])OC[C@H]1O[C@@H](N2C=NC3=C2N=CN=C3N)[C@H](O)[C@@H]1OP(=O)([O-])[O-]

The same reaction in each source database:
- BiGG: Acetyl-CoA + Propanoyl-CoA = Coenzyme A + 3-Oxopentanoyl Coenzyme A
- MetaCyc: propanoyl-CoA + acetyl-CoA <=> 3-oxopentanoyl-CoA + coenzyme A
- ModelSEED: Acetyl-CoA + Propionyl-CoA = CoA + beta-ketovaleryl-CoA

Names: Acetyl Coenzyme A C-Acyltransferase; RXN-12561.c; acetyl-CoA C-acyltransferase; acetyl-CoA C-acetyltransferase
EC numbers: 2.3.1.16 (acetyl-CoA C-acyltransferase); 2.3.1.9 (acetyl-CoA C-acetyltransferase)
Source identifiers: BiGG HMR_3205, MetaCyc RXN-12561, ModelSEED rxn23003
MetaNetX MNXR189281
